Gibberellin A34-catabolite (cpd08667) in ModelSEED biochemistry

formula C19H20O6, charge -2, mass 344.0; SMILES C=C1C[C@]23C[C@H]1CC[C@H]2C1=CC(=O)[C@H](O)[C@@](C)(C(=O)[O-])[C@H]1[C@@H]3C(=O)[O-]; InChIKey ZHUFJGRQVHLFRM-ONBGMUNTSA-L

Synonyms: GA34-catabolite

KEGG C11869; MetaCyc CPD-632

Formed in:
- Gibberellin A34 => 3 H+ + Gibberellin A34-catabolite (rxn04215, EC 1.14.11.13)
- O2 + 2-Oxoglutarate + Gibberellin A34 => H2O + CO2 + Succinate + H+ + Gibberellin A34-catabolite (rxn23818, EC 1.14.11.-)
- O2 + 2-Oxoglutarate + Gibberellin A34 => CO2 + Succinate + Gibberellin A34-catabolite (rxn30810)